Organism: Vibrionales
Source: RegPrecise 3
Regulator type: Transcription factor
Genomes: Photobacterium profundum SS9 (2 genes); Vibrio shilonii AK1 (2 genes)
Most common sites: CATTGTCAC-(10)-GGTACATTT, AATTGTTAT-(9)-TGAACAATA, TATTGTTCA-(9)-ATAACAATT, AAATGTACC-(10)-GTGACAATG, TATTTATCC-(9)-GAAACAATT, AATTGTACC-(10)-GAGACAATG

Regulated gene orthologs, most conserved first:
- PF01810 (Transporter, LysE family): 2 of 2 genomes (PBPRB0323, VSAK1_02854)
- PBPRB0322 (Transcriptional regulator, GntR family domain / Aspartate aminotransferase (EC 2.6.1.1)): 2 of 2 genomes (PBPRB0322, VSAK1_02859)

Regulog: PBPRB0322 - Vibrionales
Biological process: Metabolite transport
Regulator family: GntR/MocR
